Organism: Yersinia enterocolitica serotype O:8 / biotype 1B (strain NCTC 13174 / 8081)

Sub-pathway: D-glyceraldehyde 3-phosphate and glycerone phosphate from D-glucose
Step 2 of 4: Glucose-6-phosphate isomerase, gene pgi (YE3870), UniProt A1JRV9, EC 5.3.1.9
  alpha-D-glucose 6-phosphate = beta-D-fructose 6-phosphate [RHEA:11816]
  Location: Cytoplasm
  Evidence for the pathway: by sequence model
Step 3 of 4: ATP-dependent 6-phosphofructokinase, gene pfkA (YE0089), UniProt A1JHZ3, EC 2.7.1.11
  beta-D-fructose 6-phosphate + ATP = beta-D-fructose 1,6-bisphosphate + ADP + H(+) [RHEA:16109]
  Cofactors: Mg(2+)
  Regulation: Allosterically activated by ADP and other diphosphonucleosides, and allosterically inhibited by phosphoenolpyruvate.
  Location: Cytoplasm
  Function: Catalyzes the phosphorylation of D-fructose 6-phosphate to fructose 1,6-bisphosphate by ATP, the first committing step of glycolysis.
  Evidence for the pathway: by sequence model

Sub-pathway: D-glyceraldehyde 3-phosphate from glycerone phosphate
Step 1 of 1: Triosephosphate isomerase, gene tpiA (YE0093), UniProt A1JHZ7, EC 5.3.1.1
  D-glyceraldehyde 3-phosphate = dihydroxyacetone phosphate [RHEA:18585]
  Location: Cytoplasm
  Function: Involved in the gluconeogenesis. Catalyzes stereospecifically the conversion of dihydroxyacetone phosphate (DHAP) to D-glyceraldehyde-3-phosphate (G3P).
  Evidence for the pathway: by sequence model

Sub-pathway: pyruvate from D-glyceraldehyde 3-phosphate
Step 2 of 5: Phosphoglycerate kinase, gene pgk (YE3414), UniProt A1JPR0, EC 2.7.2.3
  (2R)-3-phosphoglycerate + ATP = (2R)-3-phospho-glyceroyl phosphate + ADP [RHEA:14801]
  Location: Cytoplasm
  Evidence for the pathway: by sequence model
Step 3 of 5: 2,3-bisphosphoglycerate-dependent phosphoglycerate mutase, gene gpmA (YE2924), UniProt A1JRT1, EC 5.4.2.11
  (2R)-2-phosphoglycerate = (2R)-3-phosphoglycerate [RHEA:15901]
  Evidence for the pathway: by sequence model
Step 3 of 5: Probable phosphoglycerate mutase GpmB, gene gpmB (YE0592), UniProt A1JJB8, EC 5.4.2.-
  (2R)-2-phosphoglycerate = (2R)-3-phosphoglycerate [RHEA:15901]
  Evidence for the pathway: by sequence model
Step 3 of 5: 2,3-bisphosphoglycerate-independent phosphoglycerate mutase, gene gpmI (YE0077), UniProt A1JHY1, EC 5.4.2.12
  (2R)-2-phosphoglycerate = (2R)-3-phosphoglycerate [RHEA:15901]
  Cofactors: Mn(2+)
  Function: Catalyzes the interconversion of 2-phosphoglycerate and 3-phosphoglycerate.
  Evidence for the pathway: by sequence model
Step 4 of 5: Enolase, gene eno (YE0747), UniProt A1JJR4, EC 4.2.1.11
  (2R)-2-phosphoglycerate = phosphoenolpyruvate + H2O [RHEA:10164]
  Cofactors: Mg(2+)
  Location: Cytoplasm. Secreted. Cell surface
  Function: Catalyzes the reversible conversion of 2-phosphoglycerate (2-PG) into phosphoenolpyruvate (PEP). It is essential for the degradation of carbohydrates via glycolysis.
  Evidence for the pathway: by sequence model

Pathway: glycolysis (carbohydrate degradation) in Yersinia enterocolitica serotype O:8 / biotype 1B (strain NCTC 13174 / 8081).
